Pathway figure: Impact of key mutations on central carbon metabolism in C
Paper: Adaptive laboratory evolution of Corynebacterium glutamicum towards higher growth rates on glucose minimal medium. Eugen Pfeifer, et al. Sci Rep. 2017;7:16780. PMC5711897, F7

Caption: Impact of key mutations on central carbon metabolism in C. glutamicum. (A) Overview of the metabolic context of identified key mutations, including glycolysis, pentose phosphate pathway (PPP) and tricarboxylic acid cycle (TCA). Abbreviations: Glc: glucose, Frc: fructose, Gnt: gluconate, Rib: ribose, G6P: glucose 6-phosphate, F6P: fructose 6-phospahte, FBP: fructose 1,6-bisphosphate, G3P: glyceraldehyde 3-phosphate, DHAP: dihydroxyacetone phosphate, PEP, phosphoenolpyruvate, Gnt-6P: gluconate 6-phosphate, Rib5P: ribose 5-phosphate, Ri5P: ribulose 5-phopshate, GlcEII: glucose-specific enzyme IIB component of the phosphotransferase system, CorA: Mg2+ transporter, GntP: gluconate permease, ABC: Rib-ATP: ATP dependent ABC-transporter. (B) Postulated impact of key mutations in pyk, fruK and corA. We hypothesize that mutations in pyk and fruK both contribute to an elevated glucose uptake by increasing the PEP pool (pyk mutations) or by an accumulation of hexose phosphates (fruK) relieving SugR repression. Finally, our data suggest that mutations in corA (Mg2+ import) are likely epistatic and may act synergistically to increase glycolytic flux by reducing intracellular Mg2+ levels.
